ASD gene networks constructed with PASCAL associated genes and its FunCoup interactors
Novel Gene-Based Analysis of ASD GWAS: Insight Into the Biological Role of Associated Genes. Aitana Alonso-Gonzalez, et al. Front Genet. 2019;10:733. PMC6696953, F2

ASD gene networks constructed with PASCAL associated genes and its FunCoup interactors. Node sizes scale to emphasize gene importance in the whole network, while participating nodes for each KEGG pathway are marked in black: (A) cAMP signaling pathway; (B) RNA transport.

Automatic matches of the figure's words to Homo sapiens gene names (unchecked): ADA, SUMO2, SYNCRIP, NONO, LYAR, PTS-P1, CALM2, KCNN2, ALYREF, GNL3, HNRNPF, ILF3, REN
